Protein: KIF11 (kinesin family member 11)
Species: Homo sapiens
Database: PhosphoSitePlus regulatory sites
Protein type: Microtubule-binding; Motor
UniProt: P52732

Modified sites with a known effect (8):
- Y125 phosphorylation: ERSPNEEyTWEEDPL | domain Kinesin | process: cytoskeletal reorganization | note: spindle morphology | PMID 28646493
- K146 acetylation: TLHQIFEkLTDNGTE | domain Kinesin | function: protein conformation | process: cell cycle regulation | PMID 29432173
- Y211 phosphorylation: VHNKDEVyQILEKGA | domain Kinesin | process: cytoskeletal reorganization | note: spindle morphology | PMID 28646493
- Y231 phosphorylation: AATLMNAySSRSHSV | domain Kinesin | process: cytoskeletal reorganization | note: spindle morphology | PMID 28646493
- K771 acetylation: KMTFHSQkFCADSDG | function: protein stabilization; ubiquitination; intracellular localization; phosphorylation | process: cell cycle regulation; carcinogenesis, induced; cell growth, induced | note: inhibits ubiquitination and primes phosphorylation at T926 | PMID 35210604
- T926 phosphorylation: LDIPTGTtPQRKSYL | domain Microtub_bind | function: molecular association, regulation; intracellular localization | process: cell cycle regulation | protein binding: ERCC2 (induced) | note: helps in centrosome separation and normal progression through mitosis; regulates association with the spindle apparatus | PMID 21642957; 35977011; 8548803
- S1033 phosphorylation: GINTLERsKVEETTE | domain Microtub_bind | function: molecular association, regulation; intracellular localization | process: cell cycle regulation; cytoskeletal reorganization | protein binding: TPX2 (induced); ERCC2 (disrupted) | PMID 21642957; 29276125; 35977011; 38458397
- K1034 ubiquitylation: INTLERSkVEETTEH | domain Microtub_bind | function: intracellular localization | protein binding: TPX2 (induced) | note: UHRF1 polyubiquitination is required for the interaction of KIF11 and TPX2 and localization on the spindle. | PMID 37728657
